iZ_1308: Exchange
Organism: Escherichia coli O157:H7 str. EDL933
7 reactions and 5 genes.

1. O-acetyl-L-serine sulfhydrylase, EC 2.5.1.47
   O-Acetyl-L-serine + Thiosulfate => Acetate + S-Sulfo-L-cysteine  (cytosol)
   Genes: cysM

2. Glutathione peridoxase, EC 1.11.1.9
   2 Reduced glutathione + Hydrogen peroxide => Oxidized glutathione + 2 H2O  (cytosol)
   Genes: btuE

3. Glycolate oxidase
   Glycolate + Menaquinone 8 => Glyoxylate + Menaquinol 8  (cytosol)

4. Glycolate oxidase
   Glycolate + Ubiquinone-8 => Glyoxylate + Ubiquinol-8  (cytosol)

5. Agmatine/putrescine antiporter (periplasm)
   Agmatine [periplasm] + Putrescine [cytosol] <=> Agmatine [cytosol] + Putrescine [periplasm]
   Genes: pheP

6. Glycolate oxidase
   2-Demethylmenaquinone 8 + Glycolate => 2-Demethylmenaquinol 8 + Glyoxylate  (cytosol)

7. Diguanylate cyclase
   2 GTP => Cyclic diguanosine monophosphate + 2 Diphosphate  (cytosol)
   Genes: ydeZ or ydeY

Genes: cysM, btuE, pheP, ydeZ, ydeY